Regulon: SinR regulon
Organism: Bacillus pumilus SAFR-032
Source: RegPrecise 3
Regulator type: Transcription factor
Regulation mode: repressor
Size: 17 genes in 3 operons
Method: comparative genomics reconstruction; positions are relative to the first gene's start codon
Biological process: Biofilm formation
Effector: SinI, antirepressor protein
Regulator family: XRE
Regulator locus tag: BPUM_2193
Regulog: SinR - Bacillales

Regulated operons:
- yqxM-sipW-tasA. Site: GTTCTTTTTAAAGAAC at -41 (score 6.3). Genes: yqxM (BPUM_2196): Lipoprotein for biofilm formation; sipW (BPUM_2195): Signal peptidase SipW (EC 3.4.21.89), required for TasA secretion; tasA (BPUM_2194): Stationary phase secreted protein TasA, major protein component of biofilm matrix.
- slr. Site: GTTCTTTTTAAAGAAC at -148 (score 6.3). Genes: slr (BPUM_3084): Transcriptional repressor of cell separation and motility/antirepressor of SinR.
- epsA-epsB-epsC-epsD-epsE-epsF-epsG-epsH-epsI-epsK-epsL-epsM-epsN. Site: GTTCTTTAAAAAGAAC at -125 (score 6.3). Genes: epsA (BPUM_3083): Possible capsular polysaccharide biosynthesis protein; epsB (BPUM_3082): Capsular polysaccharide biosynthesis protein; epsC (BPUM_3081): Capsular polysaccharide biosynthesis protein; epsD (BPUM_3080): Putative glycosyltransferase; epsE (BPUM_3079): Family II glycosyltransferase/flagellar clutch; epsF (BPUM_3078): Putative glycosyltransferase; epsG (BPUM_3077): Putative transmembrane protein; epsH (BPUM_3076): Glycosyltransferase; epsI (BPUM_3075): Putative pyruvyl transferase; epsK (BPUM_3074): Uncharacterized membrane protein; epsL (BPUM_3073): Sugar transferase; epsM (BPUM_3072): Putative O-acetyltransferase involved in pellicle formation; epsN (BPUM_3071): Putative pyridoxal phosphate-dependent aminotransferase.
